Candidate Homo sapiens genes, from OCR of the figure and alias matching: IGFBP7, GRB2, MMRN2, SMAD2, IGF1, FOXO1, SMARCB1, IRS1, IGF1R, CD93, SRC, CDH1, CDH5, HBEGF

Caption: The signal molecules modulated by IGFBP7 and MMRN2. The red icons represent the signal molecule regulated by MMRN2, and the purple icons represent the signaling molecules regulated by IGFBP7. 1). IGFBP7 promoted TGF-1R and AKT phosphorylation and activated the p38MAPK pathway, upregulating p53, p27Kip1, and p21Cip1. 2). IGFBP7 inhibited AKT and MPK3 activity, MEK and ERK1/2 phosphorylation, and COX-2 and VEGF mRNA expression. IGFBP7 interrupts the IGF1R-IGF1/2 interaction and, in turn, inhibited the downstream PI3K-AKT pathway. 3) TGF-β1 induced by TGF-β1/ALK5/Smad-2 and VEGF induced IGFBP7 expression. MKP3 could inhibit IGFBP7 expression. IGFBP7 transcriptional activation required Smarcb1 participation, while Smarcb1 inhibited AKT activation. 4) MMRN2 inhibited p38 activation and Src, VEGFR2, and VE-cadherin phosphorylation. 5) MMRN2 downregulated VEGFR1, VEGFR2, Tie2, MLC2, Apelin, and Ang-2. 6) MMRN2 upregulated VE-cadherin, β-catenin, ZO-1, and JAM-A, MMRN2 upregulated some cytokines, such as Ang2, PDGF, and HB-EGF, and 7) VEGFF-A could downregulate MMRN2. Alt Text: There is a connected cell in the figure in which the intrinsic pathways involved in the relevant molecules are marked
Paper: Angiogenesis modulated by CD93 and its natural ligands IGFBP7 and MMRN2: a new target to facilitate solid tumor therapy by vasculature normalization. Yang Li, et al. Cancer Cell Int. 2023;23:189. PMC10474740, F2
Pathway figure: Angiogenesis modulated by CD93 and its natural ligands IGFBP7 and MMRN2: a new target to facilitate solid tumor therapy by vasculature normalization
